Curated chemical-gene interactions, Comparative Toxicogenomics Database
Organism: Homo sapiens

The compound results in increased expression of mRNA:
- BAMBI, BHLHE40, CHST3, DAZAP1, DCP1A, DUSP1, ELL2, ETS2, FAS, FOSL1, GTF3C4, HES1, HMOX1, ID3, ING3, KLF10, KLF6, KPNA4, LRP5, MYC, NFYA, PELI1, PER2, PIK3CD, PIM1, PPARG, PPM1D, SIK1, SIRT1, SLC12A6, TCFL5, TERF2, TGIF1, TNFAIP3, TNFRSF21, TRIB1, TUFT1, TXNRD1, UGCG, VRK2 (PMID 17547211)
- AKR1B10, GCLC, GCLM, GPAT3, SLC7A11, SQSTM1, SRXN1 (PMID 26198647)
- ALPL, COL1A1, ESR1 (PMID 22083529)
- CCL2, HAVCR1, VNN1 (PMID 21907259)
- CREB1, NFKB1, TNF (PMID 20385217)
- CXCL8, IL1A, IL1B (PMID 8006454)
- CYP4F3 (PMID 19029204)
- NQO1 (PMID 9029048)
- PRKDC (PMID 20096274)

The compound results in decreased expression of mRNA:
- ACOT2, BLCAP, CALU, LUC7L3, DDX3X, FBXW2, HNRNPH2, MAN1A2, MCL1, MGAT2, MRPL49, MT1H, MT1X, NR0B2, PNMA1, PNN, RAB9A, REPIN1, RRAGA, SCAND1, SEPHS2, SRSF1, SRSF5, SS18L2, TAF7, TARDBP, TIMM17A, TOB1 (PMID 17547211)
- GATA2 (PMID 21414390)

The compound results in increased expression of protein:
- CXCL8, IL1A, TNF (PMID 8006454)
- AFP, PSA (PMID 16966304)
- FAS, FASLG (PMID 23776099)
- CYP4F3 (PMID 19029204)
- PRKDC (PMID 20096274)

The compound results in increased activity of protein:
- CASP3, CASP8, CASP9 (PMID 23776099)
- NQO1 (PMID 9029048)

The compound affects the localization of protein:
- CLDN1, TJP1 (PMID 19679145)
- PRKDC (PMID 20096274)

The compound results in decreased expression of protein:
- CCNA2 (PMID 19293009)
- TFRC (PMID 21414390)

The compound results in increased secretion of protein:
- IL1A, TNF (PMID 16522979)

The compound binds to protein:
- ALB (PMID 11334365)

The compound affects the localization of protein modified form:
- H2AX (PMID 20096274)

The compound results in increased methylation of promoter:
- HBB (PMID 23973255)

The compound results in increased methylation of gene:
- HMBS (PMID 23973255)

The compound results in increased expression of:
- PRKDC (PMID 20036648)

Interactions in context:
- the compound inhibits the reaction [Hemin results in increased expression of ALAS2 mRNA] (PMID 23973255)
- IL1A protein affects the reaction [the compound results in increased expression of CXCL8 protein] (PMID 8006454)
- TNF protein affects the reaction [the compound results in increased expression of CXCL8 protein] (PMID 8006454)
- CYP1A1 protein affects the susceptibility to the compound (PMID 8242868)
- CYP1A2 protein affects the susceptibility to the compound (PMID 8242868)
- [CYP2E1 protein affects the metabolism of Benzene] which affects the chemical synthesis of the compound (PMID 15051535)
- Decitabine inhibits the reaction [the compound inhibits the reaction [Hemin results in increased expression of GATA1 mRNA]] (PMID 23973255)
- the compound inhibits the reaction [Hemin results in increased expression of GATA1 mRNA] (PMID 21414390, 23973255)
- the compound promotes the reaction [Hemin results in decreased expression of GATA2 mRNA] (PMID 21414390)
- Decitabine inhibits the reaction [the compound inhibits the reaction [Hemin results in increased expression of HBB mRNA]] (PMID 23973255)
- the compound inhibits the reaction [Hemin results in increased expression of HBB mRNA] (PMID 21414390, 23973255)
- Decitabine inhibits the reaction [the compound inhibits the reaction [Hemin results in increased expression of HMBS mRNA]] (PMID 23973255)
- the compound inhibits the reaction [Hemin results in increased expression of HMBS mRNA] (PMID 21414390, 23973255)
- MPO protein results in increased hydroxylation of the compound (PMID 1666626)
- [MPO protein results in increased hydroxylation of the compound] which results in increased chemical synthesis of hydroquinone (PMID 1666626)
- the compound inhibits the reaction [Hemin results in increased expression of NFE2 mRNA] (PMID 21414390)
- [PNPLA6 protein results in increased hydrolysis of phenyl valerate] which results in increased chemical synthesis of the compound (PMID 20603202)
- the compound promotes the reaction [Hemin results in decreased expression of TFRC mRNA] (PMID 21414390)

Effects on cell and tissue processes:
- Acetylcysteine inhibits the reaction [the compound results in increased apoptotic process], in K562 Cells (PMID 23776099)
- benzoylcarbonyl-aspartyl-glutamyl-valyl-aspartyl-fluoromethyl ketone inhibits the reaction [the compound results in increased apoptotic process], in K562 Cells (PMID 23776099)
- benzyloxycarbonyl-isoleucyl-glutamyl-threonyl-aspartic acid fluoromethyl ketone inhibits the reaction [the compound results in increased apoptotic process], in K562 Cells (PMID 23776099)
- benzyloxycarbonyl-leucyl-glutamyl-histidyl-aspartic acid fluoromethyl ketone inhibits the reaction [the compound results in increased apoptotic process], in K562 Cells (PMID 23776099)
- the compound results in increased apoptotic process, in K562 Cells (PMID 23776099)
- Acetylcysteine inhibits the reaction [the compound results in decreased cell population proliferation], in K562 Cells (PMID 23776099)
- the compound results in decreased cell population proliferation, in K562 Cells (PMID 23776099)
- the compound affects DNA methylation on cytosine within a CG sequence, in K562 Cells (PMID 23973255)
- [the compound affects DNA methylation on cytosine within a CG sequence] which results in increased methylation of HBB promoter, in K562 Cells (PMID 23973255)
- [the compound affects DNA methylation on cytosine within a CG sequence] which results in increased methylation of HMBS gene, in K562 Cells (PMID 23973255)
- Decitabine inhibits the reaction [the compound inhibits the reaction [Hemin results in increased erythrocyte differentiation]], in K562 Cells (PMID 23973255)
- the compound inhibits the reaction [Hemin results in increased erythrocyte differentiation], in K562 Cells (PMID 23973255)
- Decitabine inhibits the reaction [the compound inhibits the reaction [Hemin results in increased hemoglobin biosynthetic process]], in K562 Cells (PMID 23973255)
- the compound inhibits the reaction [Hemin results in increased hemoglobin biosynthetic process], in K562 Cells (PMID 23973255)
- the compound results in increased reactive oxygen species metabolic process, in K562 Cells (PMID 23776099)
- the compound affects regulation of mitochondrial membrane potential, in K562 Cells (PMID 23776099)

Compound: Phenol (MeSH D019800)
